3-bromo-4,5-dihydroxybenzoate (cpd34541) in ModelSEED biochemistry

formula C7H4BrO4, charge -1, mass 232.01; SMILES O=C([O-])c1cc(O)c(O)c(Br)c1; InChIKey XCTQCHNCFZFEGN-UHFFFAOYSA-M

MetaCyc CPD-20593; ChEBI 140211

Formed in:
- NADPH + O2 + 2 H+ + Protocatechuate + HBr => 2 H2O + NADP + 3-bromo-4,5-dihydroxybenzoate (rxn48186)
Consumed in:
- NADPH + O2 + 3 H+ + HBr + 3-bromo-4,5-dihydroxybenzoate => 2 H2O + NADP + CO2 + 3,5-dibromobenzene-1,2-diol (rxn42702)